Text mining of the figure suggests these Homo sapiens genes: IGF1, CTNNB1, RUNX2, BMP2, CD34, MMP13, NIN
Text mining of the figure suggests these Mus musculus genes: Igf1, Ctnnb1, Runx2, Cd34, Mmp13, Nin

Caption: (A) Possible interplay between insulin-like growth factor (IGF)-1 and vascular endothelial growth factor (VEGF) receptor signaling pathways. They equally converge on ERK kinase, which fine-tune the activity of the main osteogenic transcription factor Runx2. IGF1 and VEGF also trigger PI3/AKT signaling pathway that can induce vasculogenesis or beta-catenin phosphorylation. On the contrary, non-phosphorylated beta-catenin acts as a pro-osteogenic factor regulating Runx2 and other genes. (B) consequences of IGF1 or IGF1/VEGF treatment on skin-derived multipotent stromal cells (S-MSCs) gene expression suggesting their commitment toward the endothelial phenotype. (C) Consequences of IGF1 or IGF1/VEGF treatment on PDPCs showing their main commitment toward the osteoblastic phenotype. Continuous lines indicate a marked effect, while dotted lines suggest a weaker regulation. Modified from Ferretti et al. ().
Paper: Biofabrication and Bone Tissue Regeneration: Cell Source, Approaches, and Challenges. Monia Orciani, et al. Front Bioeng Biotechnol. 2017;5:17. PMC5362636, F2
Pathway figure: Possible interplay between insulin-like growth factor (IGF)-1 and vascular endothelial growth factor (VEGF) receptor signaling pathways
